Kinetic measurements of one enzymatic reaction
Bacillus sp.: dimethylpropiothetin dethiomethylase (EC 4.4.1.3). Source: Thermostable S-alkylcysteine alpha, beta-lyase from a thermophile: purification and properties (PMID 1368609).
  - forward direction; cofactor Pyridoxal phosphate; pH 9.5, 50 °C; concentration(Se-Methyl-L-selenocysteine) 0 to 0.02 M, Vmax 0.03333 mol s^-1 g^-1, concentration(Pyridoxal phosphate) 1e-05 M, Vmax/Km(Se-Methyl-L-selenocysteine) 7.167 l g^-1 s^-1, Km(Se-Methyl-L-selenocysteine) 0.0046 M

Reaction: H2O + Se-Methyl-L-selenocysteine <-> Unknown + Pyruvate + NH3 (SABIO-RK)